Eif4e2: innate immunity interactions
Curated in InnateDB. Organism: Mus musculus.

- ANKHD1 interacts with Eif4e2 (physical association). far western blotting, PMID 15153109; pull down, PMID 15153109
- EIF4EBP1 interacts with Eif4e2 (physical association). far western blotting, PMID 15153109
- EIF4EBP2 interacts with Eif4e2 (physical association). far western blotting, PMID 15153109
- Eif4ebp1 interacts with Eif4e2 (physical association). two hybrid, PMID 15094042